nivalenol biosynthesis (MetaCyc pathway; reactions matched in BKMS-react)

-  (EC 1.14.14): 3,4,15-triacetoxyscirpenol + reduced [NADPH-hemoprotein reductase] + dioxygen = 7,8-dihydroxy-3,4,15-triacetoxyscirpenol + oxidized [NADPH-hemoprotein reductase] + H2O
   note: natural substrates, generic, protein
   ids: MetaCyc RXN-17049
-  (EC 1.14.14): 3,15-acetyldeoxynivalenol + reduced [NADPH-hemoprotein reductase] + dioxygen = 3,15-diacetylnivalenol + oxidized [NADPH-hemoprotein reductase] + H2O
   note: natural substrates, generic, protein
   ids: MetaCyc RXN-17051
-  (EC 2.3.1): 3,15-diacetylnivalenol + acetyl-CoA = 3,4,15-triacetylnivalenol + coenzyme A
   note: natural substrates
   ids: MetaCyc RXN-17052
- no enzyme assigned: 7,8-dihydroxy-3,4,15-triacetoxyscirpenol = 3,4,15-triacetylnivalenol
   note: natural substrates
   ids: MetaCyc RXN-17050
-  (EC 3.1.1): 3,4,15-triacetylnivalenol + H2O = 4,15-diacetylnivalenol + acetate + H+
   note: natural substrates
   ids: MetaCyc RXN-17053
-  (EC 3.1.1): 4,15-diacetylnivalenol + H2O = 4-acetylnivalenol + acetate + H+
   note: natural substrates
   ids: MetaCyc RXN-17054
-  (EC 3.1.1): 4-acetylnivalenol + H2O = nivalenol + acetate + H+
   note: natural substrates
   ids: MetaCyc RXN-17055
Gene names in square brackets are Swiss-Prot proteins with that EC number.